TGFBR3 PTM regulation

Organism: Homo sapiens
Source: Reactome R-HSA-9839383

This subpathway includes the post-translation modification reactions of TGFBR3 including its plasma membrane localization and extracellular regulation by MT-MMPs and Gamma-secretase (Knappenberger et al.,2017, Velasco-loyden et al.,2004, Blari et al.,2011).
PMID: 15147205, 21167215, 14672946

Part of: Signaling by TGFBR3

Steps in order:

Reaction 1: TGFBR3 translocation to plasma membrane
Reaction: TGFBR3 [cytosol] → TGFBR3_mem [plasma membrane]
TGFBR3 is a transmembrane glycoprotein which localises to the plasma where it participates in ligand binding and induces signaling. The mechanism by which TGBFR3 localized to the membrane is not clear but its property as transmembrane glycoprotein is well established (Lopez et al, 2001).
PMID: 11278442
Follows, from another pathway: TGFBR3 translation (in TGFBR3 expression)
Next: step 2
Leads on, in another pathway, to: TGFB1,TGFB2 bind TGFBR3 (in TGFBR3 regulates TGF-beta signaling); TGFBR3 degradation (in TGFBR3 regulates TGF-beta signaling); Inhibin-A binding to TGFBR3 (in TGFBR3 regulates activin signaling); TGFBR3 binding to FGF2 (in TGFBR3 regulates FGF2 signaling)

Reaction 2: TGFBR3_mem cleavage by MMPs
Reaction: TGFBR3_mem [plasma membrane] → TGFBR3(21-851) [extracellular region] + TGFBR3(784-851) [basolateral plasma membrane]
Catalysed by: MMP14 (16) [plasma membrane], serine-type endopeptidase activity (EC 3.4.21.-)
Inhibitors (-): TIMP1 [extracellular region] | TIMP2 [extracellular region]
MT1‑MMP and MT3‑MMP are responsible for the ectodomain shedding of TGFBR3. Soluble fragments of TGFBR3 maintain their TGFB2/1 binding affinity and sequester these ligands from TGFBR2 receptors thus suppressing TGFb signaling. This process is inhibited by TIMP1/2 (Velasco‑Loyden et al.,2004). Studies using Metabolic Labeling and Immunoprecipitation, Affinity Labeling and Competition Experiments confirm this in L6E9, CHO and COS‑1 cell lines.
Where:
  MMP14 (16) = any of MMP14, MMP16
PMID: 8106553, 14672946
Next: step 3
Leads on, in another pathway, to: TGFBR3(1-783) binds to TGFB1,TGFB2 (in TGFBR3 regulates TGF-beta signaling)

Reaction 3: TGFBR3(784-851) degradation (degradation)
Reaction: TGFBR3(784-851) → (degraded)
Compartment: basolateral plasma membrane
Catalysed by: gamma-secretase complex [plasma membrane], endopeptidase activity
The membrane-bound fragment of cleaved TGFBR3 is further cleaved by gamma-secretase (Blair et al.,2011)
Where:
  gamma-secretase complex = complex of NCSTN, APH-1, PSEN, PSENEN
  APH-1 = any of APH1B, APH1A
  PSEN = any of PSEN2, PS1
  PSEN2 = complex of PSEN2(298-448), PSEN2(1-297)
  PS1 = complex of PSEN1(299-467), PSEN1(1-298)
PMID: 21167215

Genes (11): APH1A, APH1B, MMP14, MMP16, NCSTN, PSEN1, PSEN2, PSENEN, TGFBR3, TIMP1, TIMP2